PsrA regulon
Azoarcus sp. EbN1, RegPrecise 3

Biological process: Fatty acid degradation
Effector: Oleate
Regulator family: TetR
Regulator locus tag: c1A220
Regulog: PsrA - Various betaproteobacteria
Regulator type: Transcription factor
Regulation mode: repressor
Size: 9 genes in 1 operons
Method: comparative genomics reconstruction; positions are relative to the first gene's start codon

Regulated operons:
Operon psrA-fadE-fadA-fadB-c1A206-fadL-acdB-acdA-echH
  Site: ATTAAAACGATCGTTTGAAT at -28 (score 6.3)
  psrA (c1A220): Predicted transcriptional regulator for fatty acid degradation PsrA, TetR family
  fadE (c1A18): Acyl-CoA dehydrogenase, short-chain specific (EC 1.3.99.2)
  fadA (c1A212): 3-ketoacyl-CoA thiolase (EC 2.3.1.16) @ Acetyl-CoA acetyltransferase (EC 2.3.1.9)
  fadB (c1A208): Enoyl-CoA hydratase (EC 4.2.1.17) / 3-hydroxyacyl-CoA dehydrogenase (EC 1.1.1.35) / 3-hydroxybutyryl-CoA epimerase (EC 5.1.2.3)
  c1A206: Acyl-CoA hydrolase (EC 3.1.2.20)
  fadL (c1A203): Long-chain fatty acid transport protein
  acdB (ebA2315): Enoyl-CoA hydratase (EC 4.2.1.17) / 3,2-trans-enoyl-CoA isomerase (EC 5.3.3.8) / 3-hydroxyacyl-CoA dehydrogenase (EC 1.1.1.35)
  acdA (ebA2314): 3-ketoacyl-CoA thiolase (EC 2.3.1.16) @ Acetyl-CoA acetyltransferase (EC 2.3.1.9)
  echH (ebA2313): Enoyl-CoA hydratase (EC 4.2.1.17)
